MNXR197257: 1,2,3-trihydroxybenzene:oxygen 1,2-oxidoreductase (decyclizing)

Reaction: (Z)-5-oxohex-2-enedioate + 2 H(+) = 1,2,3-trihydroxybenzene + O2
Mass and charge balanced.
Compounds:
- (Z)-5-oxohex-2-enedioate (MNXM1371230; chebi:16967), C6H4O5, charge -2, SMILES O=C([O-])/C=C\CC(=O)C(=O)[O-]
- H(+) (MNXM1; mnx:PROTON), H, charge 1, SMILES [H+]
- 1,2,3-trihydroxybenzene (MNXM1775; chebi:16164), C6H6O3, charge 0, SMILES OC1=CC=CC(O)=C1O
- O2 (MNXM735438; chebi:15379), O2, charge 0, SMILES O=O
EC numbers: 1.13.11.35 (pyrogallol 1,2-oxygenase)

The same reaction in each source database:
- KEGG R03246 (1,2,3-trihydroxybenzene:oxygen 1,2-oxidoreductase (decyclizing)): 1,2,3-Trihydroxybenzene + Oxygen <=> gamma-Oxalocrotonate
- SABIO-RK 3067: O2 + 1,2,3-Trihydroxybenzene = (Z)-5-Oxohex-2-enedioate
